Pathway figure: NLRP3 inflammasome pathways and putative mechanism by which cyclic stretch negatively regulates IL-1B secretion in murine macrophages
Paper: Mechanical regulation of macrophage function - cyclic tensile force inhibits NLRP3 inflammasome-dependent IL-1β secretion in murine macrophages. Kentaro Maruyama, et al. Inflamm Regen. 2019;39:3. PMC6367847, Fig. 2
Text mining of the figure suggests these Homo sapiens genes: TLR4, NLRP3, IL1B

Caption: NLRP3 inflammasome pathways and putative mechanism by which cyclic stretch negatively regulates IL-1β secretion in murine macrophages. Treatment with LPS activates NF-κB signaling via toll-like receptor (TLR) 4 (signal 1) and induces the expression of NLRP3 and pro-IL-1β. Extracellular ATP activates inflammasomes via P2X7 receptors (signal 2) and induces the activation of caspase-1, which leads to the secretion of IL-1β and pyroptosis. Cyclic stretch does not interfere with NF-κB signaling (signal 1), but inhibits the activation of caspase-1 (signal 2) by attenuating the AMP kinase pathway
